# FZR1 (fizzy and cell division cycle 20 related 1)

Organism: Homo sapiens
Source: UbiBrowser, known E3 ligase substrates

E3 family: CDC20

Substrates (59):
- ANLN (anillin, actin binding protein): PMID 16040610
- AURKA (aurora kinase A): PMID 12023018
- AURKB (aurora kinase B): PMID 16204042
- BUB1 (BUB1 mitotic checkpoint serine/threonine kinase): A Bub1 mutant protein with both KEN-boxes mutated is stable in cells but fails to elicit a cell cycle phenotype, indicating that degradation of Bub1 by APC/C(Cdh1) is not required for mitotic exit; PMID 17158872
- BUB1B (BUB1 mitotic checkpoint serine/threonine kinase B): PMID 23091007
- CCNA2 (cyclin A2): Cyclin A was efficiently polyubiquitylated by Cdc20 or Cdh1-activated APC/C in vitro, but in contrast to cyclin B1, the proteolysis of cyclin A was not delayed by the spindle assembly checkpoint; PMID 11285280
- CCNB1 (cyclin B1): As CDC20 is a substrate of APC (FZR1), CDC20 might have competed with cyclin B and inhibited the FZR1 function; PMID 18753608
- CDC20 (cell division cycle 20): Activation of the anaphase-promoting complex/cyclosome (APC/C) by Cdc20 and Cdh1 leads to ubiquitin-dependent degradation of securin and cyclin B and thereby promotes the initiation of anaphase and exit from mitosis; PMID 15916961
- CDC25A (cell division cycle 25A): PMID 12234927
- CDC6 (cell division cycle 6): Previous studies have demonstrated that, in response to ionizing radiation, Cdc6 is ubiquitinated by the anaphase promoting complex (APC(Cdh1)) in a p53-dependent manner; PMID 17567951
- CDH13 (cadherin 13): Ectopic expression of Cdh1 (CDC20 homolog 1), one of the substrate recognition components of anaphase promoting complex (E3 ligase), stimulated T-Cad degradation; PMID 17631504
- CKAP2 (cytoskeleton associated protein 2): Functional importance of the anaphase-promoting complex-Cdh1-mediated degradation of TMAP/CKAP2 in regulation of spindle function and cytokinesis; PMID 17339342
- CLSPN (claspin): Importantly, we demonstrate that USP7 specifically opposes the SCF(betaTrCP)- but not APC(Cdh1)-mediated degradation of Claspin; PMID 19124652
- DCPS (decapping enzyme, scavenger): PMID 25043029
- DNM1L (dynamin 1L): PMID 21325626
- DNMT1 (DNA methyltransferase 1): Both Dnmt1 and Cdh1 were phosphorylated in vivo, but only Cdh1 was significantly dephosphorylated upon 5-aza-CdR treatment, suggesting its involvement in initiating the proteasomal degradation of DNMT1; PMID 15899874
- DTYMK (deoxythymidylate kinase): We demonstrate that TMPK is recognized and degraded by APC/C-Cdc20/Cdh1-mediated pathways from mitosis to the early G1 phase, whereas TK1 is targeted for degradation by APC/C-Cdh1 after mitotic exit; PMID 16103219
- E2F1 (E2F transcription factor 1): PMID 22580462
- E2F3 (E2F transcription factor 3): PMID 22580460
- FBXO5 (F-box protein 5): Using mutant ubiquitins that lack one or all lysines, we also found that Emi1 is primarily poly-ubiquitinated via K11 and K48 ubiquitin linkages, similar to other APC/CCdh1 substrates; PMID 29875408
- FOXM1 (forkhead box M1): PMID 18573889
- GMNN (geminin DNA replication inhibitor): Geminin is a direct substrate of the APC(Cdh1) complex, and accumulates during the S, G(2), and M phases; PMID 19101468
- HECW2 (HECT, C2 and WW domain containing E3 ubiquitin protein ligase 2): PMID 24163370
- ID1 (inhibitor of DNA binding 1): APC/C(Cdh1) targets Id2 for degradation through a destruction box motif (D box) that is conserved in Id1 and Id4; PMID 16810178
- ID2 (inhibitor of DNA binding 2): APC/C(Cdh1) targets Id2 for degradation through a destruction box motif (D box) that is conserved in Id1 and Id4; PMID 16810178
- KLF4 (KLF transcription factor 4): PMID 21177849
- LATS2 (large tumor suppressor kinase 2): PMID 31000600
- MAPK10 (mitogen-activated protein kinase 10): PMID 20581839
- MAPK8 (mitogen-activated protein kinase 8): PMID 20581839
- MAPK9 (mitogen-activated protein kinase 9): PMID 20581839
- MFN1 (mitofusin 1): PMID 23045728
- MOAP1 (modulator of apoptosis 1): PMID 22529100
- MYF5 (myogenic factor 5): PMID 17601983
- NDC80 (NDC80 kinetochore complex component): PMID 21199005
- NEDD9 (neural precursor cell expressed, developmentally down-regulated 9): CONCLUSIONS: Our data suggests that Smad3 may recruit the APC complex via a direct interaction with the APC subunit APC10 to regulate the ubiquitination and degradation of its interactor HEF1, which is recognized as an ubiquitination substrate by the CDH1 subunit of the APC complex; PMID 15144564
- NEK2 (NIMA related kinase 2): PMID 26387737
- NUSAP1 (nucleolar and spindle associated protein 1): Here we show that NuSAP can be ubiquitinated and degraded by APC/C-hCdh1 E3 ligase; PMID 17618083
- OPA1 (OPA1 mitochondrial dynamin like GTPase): PMID 23045728
- PAX3 (paired box 3): The E3 ligase APC/C(Cdh1) promotes ubiquitylation-mediated proteolysis of PAX3 to suppress melanocyte proliferation and melanoma growth.; PMID 26329581
- PCLAF (PCNA clamp associated factor): PMID 21700221
- PECAM1 (platelet and endothelial cell adhesion molecule 1): APC/Cdh1 targets PECAM-1 for ubiquitination and degradation in endothelial cells.; PMID 31489637
- PFKFB3 (6-phosphofructo-2-kinase/fructose-2,6-biphosphatase 3): PMID 20080744
- PLK1 (polo like kinase 1): Dephosphorylation of FZR1/CDH1 activates the APC/C, leading to the ubiquitination of PLK1, preventing entry into mitosis
- PTTG1 (PTTG1 regulator of sister chromatid separation, securin): Cdc20 and Cdh1 are the activating subunits of the anaphase-promoting complex (APC), an E3 ubiquitin ligase that drives cells into anaphase by inducing degradation of cyclin B and the anaphase inhibitor securin; PMID 16355229
- RBBP8 (RB binding protein 8, endonuclease): PMID 22199232
- RUNX1 (RUNX family transcription factor 1): A phospho-mimic protein, AML1-4D, can be targeted by Cdc20 or Cdh1; PMID 17015473
- SASS6 (SAS-6 centriolar assembly protein): PMID 17681132
- SGO1 (shugoshin 1): Sgo1 is ubiquitinated by APC/C bound to Cdh1 (APC/C(Cdh1)) in vitro; PMID 19015261
- SKIL (SKI like proto-oncogene): Furthermore, the APC activator CDH1 and Smad3 synergistically regulate SnoN degradation; PMID 11741538
- SKP2 (S-phase kinase associated protein 2): Collectively, our results suggest that Bcr-Abl increases Emi1 phosphorylation and stability to prevent Skp2 protein degradation via APC/Cdh1-induced ubiquitination and to enhance proliferation of CML cells; PMID 20717963
- SOX2 (SRY-box transcription factor 2): PMID 23972993
- STIL (STIL centriolar assembly protein): PMID 24485834
- TFAM (transcription factor A, mitochondrial): PMID 23045728
- TK1 (thymidine kinase 1): We demonstrate that TMPK is recognized and degraded by APC/C-Cdc20/Cdh1-mediated pathways from mitosis to the early G1 phase, whereas TK1 is targeted for degradation by APC/C-Cdh1 after mitotic exit; PMID 16103219
- TPX2 (TPX2 microtubule nucleation factor): In a reconstituted system, TPX2 is efficiently ubiquitinated by APC/C that has been activated by Cdh1; PMID 16287863
- TRRAP (transformation/transcription domain associated protein): PMID 23318449
- USP1 (ubiquitin specific peptidase 1): APC/CCdh1-dependent proteolysis of USP1 regulates the response to UV-mediated DNA damage.; PMID 21768287
- USP37 (ubiquitin specific peptidase 37): Indeed, it switched from an antagonist to a substrate of APC/Cdh1 and was modified with degradative K11-linked polyubiquitin. Elimination of USP37 ensures that it does not antagonize APC/C substrate degradation during mitosis.; PMID 21596315
- ZC3HC1 (zinc finger C3HC-type containing 1): APC/C(Cdh1)-mediated degradation of the F-box protein NIPA is regulated by its association with Skp1.; PMID 22205987
